Thiamine diphosphate biosynthesis in Helicobacter pylori (strain J99 / ATCC 700824) (Campylobacter pylori J99)

Class: Cofactor biosynthesis

Sub-pathway: 4-amino-2-methyl-5-diphosphomethylpyrimidine from 5-amino-1-(5-phospho-D-ribosyl)imidazole
Step 2 of 3: Hydroxymethylpyrimidine/phosphomethylpyrimidine kinase, gene thiD (jhp_0782), UniProt Q9ZL00, EC 2.7.1.49, 2.7.4.7
  4-amino-5-hydroxymethyl-2-methylpyrimidine + ATP = 4-amino-2-methyl-5-(phosphooxymethyl)pyrimidine + ADP + H(+) [RHEA:23096]
  4-amino-2-methyl-5-(phosphooxymethyl)pyrimidine + ATP = 4-amino-2-methyl-5-(diphosphooxymethyl)pyrimidine + ADP [RHEA:19893]
  Function: Catalyzes the phosphorylation of hydroxymethylpyrimidine phosphate (HMP-P) to HMP-PP, and of HMP to HMP-P.
Step 3 of 3: Hydroxymethylpyrimidine/phosphomethylpyrimidine kinase, gene thiD (jhp_0782), UniProt Q9ZL00, EC 2.7.1.49, 2.7.4.7
  4-amino-5-hydroxymethyl-2-methylpyrimidine + ATP = 4-amino-2-methyl-5-(phosphooxymethyl)pyrimidine + ADP + H(+) [RHEA:23096]
  4-amino-2-methyl-5-(phosphooxymethyl)pyrimidine + ATP = 4-amino-2-methyl-5-(diphosphooxymethyl)pyrimidine + ADP [RHEA:19893]
  Function: Catalyzes the phosphorylation of hydroxymethylpyrimidine phosphate (HMP-P) to HMP-PP, and of HMP to HMP-P.

Sub-pathway: 4-methyl-5-(2-phosphoethyl)-thiazole from 5-(2-hydroxyethyl)-4-methylthiazole
Step 1 of 1: Hydroxyethylthiazole kinase, gene thiM (jhp_0783), UniProt Q9ZKZ9, EC 2.7.1.50
  5-(2-hydroxyethyl)-4-methylthiazole + ATP = 4-methyl-5-(2-phosphooxyethyl)-thiazole + ADP + H(+) [RHEA:24212]
  Cofactors: Mg(2+)
  Evidence for the pathway: by sequence model

Sub-pathway: thiamine phosphate from 4-amino-2-methyl-5-diphosphomethylpyrimidine and 4-methyl-5-(2-phosphoethyl)-thiazole
Step 1 of 1: Thiamine-phosphate synthase, gene thiE (jhp_0781), UniProt Q9ZL01, EC 2.5.1.3
  2-[(2R,5Z)-2-carboxy-4-methylthiazol-5(2H)-ylidene]ethyl phosphate + 4-amino-2-methyl-5-(diphosphooxymethyl)pyrimidine + 2 H(+) = thiamine phosphate + CO2 + diphosphate [RHEA:47844]
  2-(2-carboxy-4-methylthiazol-5-yl)ethyl phosphate + 4-amino-2-methyl-5-(diphosphooxymethyl)pyrimidine + 2 H(+) = thiamine phosphate + CO2 + diphosphate [RHEA:47848]
  4-methyl-5-(2-phosphooxyethyl)-thiazole + 4-amino-2-methyl-5-(diphosphooxymethyl)pyrimidine + H(+) = thiamine phosphate + diphosphate [RHEA:22328]
  Cofactors: Mg(2+)
  Function: Condenses 4-methyl-5-(beta-hydroxyethyl)thiazole monophosphate (THZ-P) and 2-methyl-4-amino-5-hydroxymethyl pyrimidine pyrophosphate (HMP-PP) to form thiamine monophosphate (TMP).
  Evidence for the pathway: by sequence model
